ACAD11 (Acyl-CoA dehydrogenase family member 11, Q709F0), Homo sapiens

Lipid metabolism enzyme curated in SwissLipids (SLP:000001326). Curated reactions: 5.

- docosanoyl-CoA + oxidized [electron-transfer flavoprotein] + H+ => reduced [electron-transfer flavoprotein] + (2E)-docosenoyl-CoA [RHEA:47229]
- tetracosanoyl-CoA + oxidized [electron-transfer flavoprotein] + H+ => reduced [electron-transfer flavoprotein] + (2E)-tetracosenoyl-CoA [RHEA:47233]
- oxidized [electron-transfer flavoprotein] + eicosanoyl-CoA + H+ => reduced [electron-transfer flavoprotein] + (2E)-eicosenoyl-CoA [RHEA:47237]
- H+ + oxidized [electron-transfer flavoprotein] + hexacosanoyl-CoA => (2E)-hexacosenoyl-CoA + reduced [electron-transfer flavoprotein] [RHEA:48217]
- H+ + oxidized [electron-transfer flavoprotein] + tricosanoyl-CoA => reduced [electron-transfer flavoprotein] + (2E)-tricosenoyl-CoA [RHEA:48221]